Organism: Bacillus subtilis 168
Source: DBTBS 4.1

Genes
Genes Synonyms Direction Genome position Function COG ID
sigI ykoZ + 1411892..1412647 COG1191K
ykrI rsgI + 1411952..1413097

 

Operon evidence: Northern blotting (1.5 kb transcript)
Reference: Asai K, et al. (2007)

Promoters

Binding factor Regulation Location Absolute position Binding seq.(cis-element) Experimental evidence
SigI Promoter -47:+7 1411729..1411782 CGCATAAAACCCCCTTAATTCTTTAGAAAGGCACGAAATCATGTATAGAACGTC Zuber U, et al. (2001): DB PE
Asai K, et al. (2007): DB RG PE DP NB

Terminator

Terminator sequence Absolute position Position from stop codon Free energy [kcal/mol] Downstream of
CCGGGGTGGCGCAGACTATAGAATGTCTGCTGTCATTTTATGTGCGGTTG
      >>>>>>>>>>        <<<<<<<<<<<
1414116..1414144
1019..1047
-14.4
ykrI

Regulated operon: sigI-rsgI
